Category: Right Atrial Isomerism
Organism: Homo sapiens
Source: DisGeNet, disease

Members (5):
1. ACVR2B, CRIPTO, GDF1, LEFTY2, MMP21